# RPTOR (regulatory associated protein of MTOR complex 1)

Organism: Homo sapiens
Source: PhosphoSitePlus regulatory sites

Modified sites with a known effect (13):
- S606 phosphorylation: SAHEKLYsLLSDPIP | domain HEAT | function: molecular association, regulation; phosphorylation | process: carcinogenesis, inhibited; cell growth, inhibited; transcription, inhibited; signaling pathway regulation | protein binding: RHEB (disrupted); DEPTOR (induced) | note: inhibits phosphorylation of S6K1, inhibits mTORC1 signaling | PMID 32015438
- S696 phosphorylation: EKNYALPsPATTEGG | function: enzymatic activity, induced; phosphorylation | note: mutation of S696A interferes with the insulin-stimulated phosphorylation of p70S6K; mTORC1 activity induced | PMID 21325048; 22493283
- T706 phosphorylation: TTEGGSLtPVRDSPC | function: intracellular localization; enzymatic activity, induced | process: cell cycle regulation | PMID 21900751; 22493283
- S722 phosphorylation: PRLRSVSsYGNIRAV | process: cell cycle regulation; autophagy, induced; transcription, altered | PMID 21900751; 34604061
- S771 phosphorylation: SASSTLGsPENEEHI | function: activity, induced | note: mTORC1 activation | PMID 21757713
- S791 phosphorylation: IDKMRRAsSYSSLNS | function: activity, inhibited | process: carcinogenesis, induced; cell growth, induced | note: inhibits mTORC1 activity; mTORC1 activity inhibited | PMID 32312749; 34673774
- S792 phosphorylation: DKMRRASsYSSLNSL | function: molecular association, regulation | process: cell cycle regulation; carcinogenesis, inhibited; autophagy, induced; cell growth, inhibited; apoptosis, inhibited; transcription, altered; signaling pathway regulation | protein binding: 4E-BP1 (disrupted) | note: AKT/mTOR signaling | PMID 21460630; 21900751; 28778925; 34247189; 34604061; 34820368; 36741386
- S855 phosphorylation: QRVLDTSsLTQSAPA | function: molecular association, regulation | process: signaling pathway regulation | protein binding: 4E-BP1 (disrupted) | note: mTORC1 signaling | PMID 21460630
- S859 phosphorylation: DTSSLTQsAPASPTN | function: molecular association, regulation | process: signaling pathway regulation | protein binding: mTOR (induced); 4E-BP1 (disrupted) | note: mTORC1 signaling | PMID 21460630; 26348909
- S863 phosphorylation: LTQSAPAsPTNKGVH | function: activity, induced; molecular association, regulation; intracellular localization; protein conformation; enzymatic activity, induced; phosphorylation | process: cell cycle regulation | protein binding: RAG1 (disrupted) | PMID 19346248; 19864431; 21757713; 21900751; 22493283; 26588989
- S877 phosphorylation: HIHQAGGsPPASSTS | function: enzymatic activity, inhibited | process: cell cycle regulation | PMID 21900751; 31530866
- T908 phosphorylation: LPSGRPGtTGPAGAQ | function: activity, induced | note: leading to mTORC1 activation | PMID 22356909
- K1097 acetylation: DGAIRVWkNFADLEK | function: intracellular localization; phosphorylation | note: induces phosphorylation of mTOR substrates and localization of mTOR | PMID 30197302

Protein type: Adaptor/scaffold
UniProt: Q8N122
